Organism: Streptococcus pneumoniae (strain Hungary19A-6)

Member: tRNA (guanine-N(7)-)-methyltransferase, gene trmB (SPH_0648), UniProt B1IA75, EC 2.1.1.33
  guanosine(46) in tRNA + S-adenosyl-L-methionine = N(7)-methylguanosine(46) in tRNA + S-adenosyl-L-homocysteine [RHEA:42708]
  Evidence for the pathway: by sequence model

Pathway: N(7)-methylguanine-tRNA biosynthesis (trna modification) in Streptococcus pneumoniae (strain Hungary19A-6).
